# Class-I aminoacyl-tRNA synthetase
Organism: Homo sapiens
Source: UniProt family, family

Members (18):
- CARS1, CARS2, EARS2, IARS1, IARS2, LARS1, LARS2, MARS1, MARS2, QARS1, RARS1, RARS2, VARS1, VARS2, WARS1, WARS2, YARS1, YARS2